Organism: Arabidopsis thaliana
Source: AGRIS AtRegNet

Targets (3):
- FRA8 (AT2G28110), Exostosin family protein: direct, Taylor-Teeples et al. 2014, PMID 25533953
- IRX1 (AT4G18780), cellulose synthase family protein: direct, Taylor-Teeples et al. 2014, PMID 25533953
- AT5G60720, electron transporter, putative (Protein of unknown function, DUF547): direct, Taylor-Teeples et al. 2014, PMID 25533953

Regulon: HB21 regulon
Regulator gene: AT2G02540, homeobox protein 21
